Pathway figure: Putative genes involved in fucoidan biosynthetic pathway
Paper: The Draft Genome of the “Golden Tide” Seaweed, Sargassum horneri: Characterization and Comparative Analysis. Shengqin Wang, et al. Genes (Basel). 2023 Oct;14(10). PMC10606923, F2

Caption: Putative genes involved in fucoidan biosynthetic pathway. GM46D: GDP-mannose 4,6-dehydratase. GFS: GDP-l-fucose synthetase. FK: L-fucokinase. GFPP: GDP-fucose pyrophosphorylase. FT: fucosyltransferase. ST: sulfotransferase. The number before and after the pipe character is the count of the corresponding enzyme in S. fusiforme and S. horneri, respectively.
